3-nitrotyrosine
Oryctolagus cuniculus, Comparative Toxicogenomics Database, MeSH C002744

Effects on cell and tissue processes:
- [Alloxan affects reactive nitrogen species metabolic process] which results in increased abundance of 3-nitrotyrosine, in Pancreas (PMID 19778221)
- [Alloxan affects reactive nitrogen species metabolic process] which results in increased abundance of 3-nitrotyrosine, in Kidney (PMID 19778221)
- [Alloxan affects reactive nitrogen species metabolic process] which results in increased abundance of 3-nitrotyrosine, in Heart (PMID 19778221)
